Tgfb3 (MGI:MGI:98727)
GO-CAM causal activity model. Organism: Mus musculus.

Annotated activities:
- Tgfb3 acts causally upstream of or within negative regulation of cell population proliferation [PMID 12815624]
- Tgfb3 acts causally upstream of or within cellular response to growth factor stimulus [PMID 7848824]
- Tgfb3 acts causally upstream of or within positive regulation of filopodium assembly [PMID 16806156]
- Tgfb3 acts causally upstream of or within in utero embryonic development [PMID 14729481]
- Tgfb3 acts causally upstream of or within negative regulation of neuron apoptotic process [PMID 17159989]
- Tgfb3 acts causally upstream of or within positive regulation of transcription by RNA polymerase II (input MGI:3616404) [PMID 17159989]
- Tgfb3 acts causally upstream of or within mammary gland development [PMID 1821856]
- Tgfb3 acts causally upstream of or within animal organ morphogenesis [PMID 14697364]
- Tgfb3 acts causally upstream of or within embryo development (results in development of palatal shelf) [PMID 14729481]
- Tgfb3 acts causally upstream of or within positive regulation of apoptotic process (occurs in palatal shelf) [PMID 16806156]
Other statements:
- Tgfb3 (located in extracellular matrix) [PMID 10521784]